Drug: Nifekalant hydrochloride (JAN)
KEGG drug D01856
Also called: MS 551; Shinbit (TN)

[Properties]
Formula: C19H27N5O5. HCl
Exact mass: 441.1779
Mol weight: 441.91

[Efficacy]
Antiarrhythmic, Potassium channel blocker

[Targets]
KCND3
KCNH2
KCNJ12

[Class]
Cardiovascular agent
DG01653  Antiarrhythmics
DG01648  Class III antiarrhythmic agent

[Classification]
Therapeutic category of drugs in Japan > 2  Agents affecting individual organs > 21  Cardiovascular agents > 212  Antiarrhythmic agents > 2129  Others
Drug groups > Cardiovascular agent > DG01653  Antiarrhythmics > DG01648  Class III antiarrhythmic agent
Target-based classification of drugs > Ion channels > Voltage-gated ion channels > Potassium channels > KCND3
Target-based classification of drugs > Ion channels > Voltage-gated ion channels > Potassium channels > KCNH2
Target-based classification of drugs > Ion channels > Voltage-gated ion channels > Inward rectifier channels (Kir) > KCNJ12

[Comment]
Class III antiarrhythmic agent
Therapeutic category: 2129
Product: D01856<JP>

[Cross-references]
CAS: 130656-51-8
PubChem: 7848918
ChEBI: 31909
LigandBox: D01856
J-GLOBAL: J846.903B
